# ANXA3 degrader (R)-SL18
Type: synthetic organic

Targets:
1. annexin A3 (binding; pKd 6.3; human; PMID 37139408)
2. annexin A3 (binding; pKd 6.2; human; PMID 37139408)